MNXR198776: FMNH2-dependent monooxygenase (methanesulfonate)

Reaction: FMNH2 (MNXM1107623) + methanesulfonate (MNXM1485) + H(+) (MNXM1) + O2 (MNXM735438) = FMN (MNXM1364147) + formaldehyde (MNXM1364673) + sulfite (MNXM726339) + H2O (WATER)
Mass and charge balanced.
Compounds:
- FMNH2 (MNXM1107623; chebi:57618), C17H21N4O9P, charge -2, SMILES CC1=C(C)C=C2C(=C1)NC1=C(NC(=O)NC1=O)N2C[C@H](O)[C@H](O)[C@H](O)COP(=O)([O-])[O-]
- methanesulfonate (MNXM1485; chebi:25224), CH3O3S, charge -1, SMILES [H]C([H])([H])S(=O)(=O)[O-]
- H(+) (MNXM1; mnx:PROTON), H, charge 1, SMILES [H+]
- O2 (MNXM735438; chebi:15379), O2, charge 0, SMILES O=O
- FMN (MNXM1364147; chebi:17621), C17H21N4O9P, charge 0, SMILES CC1=C(C)C=C2C(=C1)N=C1C(=O)NC(=O)N=C1N2C[C@H](O)[C@H](O)[C@H](O)COP(=O)(O)O
- formaldehyde (MNXM1364673; chebi:16842), CH2O, charge 0, SMILES [H]C([H])=O
- sulfite (MNXM726339; chebi:17359), O3S, charge -2, SMILES O=S([O-])[O-]
- H2O (WATER; mnx:WATER), H2O, charge 0, SMILES [H]O[H]
EC numbers: 1.14.14.34 (methanesulfonate monooxygenase (FMNH2)); 1.14.14.5 (alkanesulfonate monooxygenase); 1.14.14.ah

The same reaction in each source database:
- BiGG FDMO2 (FMNH2-dependent monooxygenase (methanesulfonate)): Formaldehyde + FMN C17H19N4O9P + H+ + H2O H2O + Sulfite = Reduced FMN + Methanesulfonate + O2 O2
- KEGG R10206 (methanesulfonate,FMNH2:oxygen oxidoreductase): Methanesulfonic acid + Reduced FMN + Oxygen <=> FMN + Sulfite + H2O + Formaldehyde
- ModelSEED rxn08468 (FMNH2-dependent monooxygenase (methanesulfonate); FDMO2; fmnRD dependent monooxygenase (methanesulfonate); methanesulfonate,FMNH2:oxygen oxidoreductase): O2 + FMNH2 + methanesulfonate = H2O + FMN + Formaldehyde + Sulfite
- VMH FDMO2: O2 + Reduced FMN + methanesulfonate => h + Water + formaldehyde + FMN + Sulfite
